MIR6768 (Homo sapiens): relations recorded in Comparative Toxicogenomics Database

MIR6768 is affected by sodium arsenite [PMID 34032870].